Ortholog: serine-type D-Ala-D-Ala carboxypeptidase
KEGG ortholog K21469
Symbol: pbp4b
EC: 3.4.16.4

[Pathways]
Peptidoglycan biosynthesis (map00550)
Metabolic pathways (map01100)

[Functional classification]
KEGG Orthology (KO) > Brite Hierarchies > Protein families: metabolism > Peptidases and inhibitors
KEGG Orthology (KO) > Brite Hierarchies > Protein families: metabolism > Peptidoglycan biosynthesis and degradation proteins
Enzymes > 3. Hydrolases > 3.4  Acting on peptide bonds (peptidases) > 3.4.16  Serine-type carboxypeptidases > 3.4.16.4  serine-type D-Ala-D-Ala carboxypeptidase
Peptidases and inhibitors > Serine peptidases > Family S12: D-Ala-D-Ala carboxypeptidase B family
Peptidoglycan biosynthesis and degradation proteins > Peptidoglycan biosynthesis and degradation > DD-Carboxypeptidase/DD-Endopeptidase (Low molecular weight PBP)

[Genes in model organisms]
Escherichia coli K-12 MG1655: yfeW
Bacillus subtilis subsp. subtilis 168: ybbE

[Cross-references]
COG: COG1680
GO: 0008658 0009002

[References]
Vega D and Ayala JA. The DD-carboxypeptidase activity encoded by pbp4B is not essential for the cell growth of Escherichia coli. Arch Microbiol 185:23-7 (2006) PMID:16402224
